NDUFC1 (Homo sapiens): relations recorded in Comparative Toxicogenomics Database
This database curates links between chemicals and genes. Its gene-to-gene pairs are inferred by rule, often only because both genes are linked to the same chemical, so the cited papers may not show a direct effect.

NDUFC1 is affected by 17beta-estradiol [PMID 23019147]; 2,3,7,8-tetrachlorodibenzodioxine [PMID 21354282, 23152189]; 5-fluorouracil [PMID 34151400]; CGP 52608 [PMID 28238834]; Lactic Acid [PMID 30851411]; acrolein [PMID 32699268]; aflatoxin B1 [PMID 27153756]; all-trans-retinoic acid [PMID 33167477]; alpha-pinene [PMID 32699268]; bisphenol A [PMID 20678512, 25181051, 30903817, 33221593, 33243503]; carmustine [PMID 15980968]; copper(II) sulfate [PMID 19549813]; cyclosporin A [PMID 25562108]; doxorubicin [PMID 29803840]; lipopolysaccharide [PMID 31059760]; nickel atom [PMID 25583101]; niclosamide [PMID 22576131]; ochratoxin A [PMID 17316727]; ozone [PMID 32699268, 35430440]; paracetamol [PMID 25704631, 31059760]; sodium arsenite [PMID 34032870]; thapsigargin [PMID 22378314]; tunicamycin [PMID 22378314]; urethane [PMID 28818685]; valproic acid [PMID 23527032].
NDUFC1 is affected by volatile organic compound [PMID 32699268]; zidovudine [PMID 16894629].
NDUFC1 is in a complex with RORA.